An enzyme

Reaction
- (Z)-phenylacetaldehyde oxime = phenylacetonitrile + H2O

Reactions in KEGG
- (Z)-Phenylacetaldehyde oxime <=> Phenylacetonitrile + H2O (R07638)

Substrates
- (Z)-phenylacetaldehyde oxime

Products
- phenylacetonitrile; H2O

Pathways
- Cyanoamino acid metabolism (map00460)
- Styrene degradation (map00643)
- Metabolic pathways (map01100)
- Biosynthesis of secondary metabolites (map01110)
- Microbial metabolism in diverse environments (map01120)

This enzyme is phenylacetaldoxime dehydratase.
EC 4.8.1.4
Class: Lyases > Nitrogen-oxygen lyases > Hydro-lyases
Systematic name: (Z)-phenylacetaldehyde-oxime hydro-lyase (phenylacetonitrile-forming)
Also called: PAOx dehydratase; arylacetaldoxime dehydratase; OxdB; (Z)-phenylacetaldehyde-oxime hydro-lyase

Comment
- The enzyme from Bacillus sp. OxB-1 contains protoheme IX, the iron of which must be in the form iron(II) for activity. (Z)-Phenylacetaldoxime binds to ferric heme (the iron(III) form) via the oxygen atom whereas it binds to the active ferrous form via the nitrogen atom. In this way, the oxidation state of the heme controls the coordination stucture of the substrate---heme complex, which regulates enzyme activity [2]. The enzyme is active towards several (Z)-arylacetaldoximes and (E/Z)-alkylaldoximes as well as towards arylalkylaldoximes such as 3-phenylpropionaldoxime and 4-phenylbutyraldoxime. However, it is inactive with phenylacetaldoximes that have a substituent group at an alpha-site of an oxime group, for example, with (E/Z)-2-phenylpropionaldoxime and (E/Z)-mandelaldoxime. The activity of the enzyme is inhibited completely by the heavy-metal cations Cu+, Cu2+, Ag+ and Hg+ whereas Fe2+ and Sn2+ have an activatory effect.

Orthologs
- phenylacetaldoxime dehydratase (oxdB, K10566)

History
- EC 4.8.1.4 created 2005 as EC 4.99.1.7, transferred 2021 to EC 4.8.1.4

References
- Kato Y et al. Novel heme-containing lyase, phenylacetaldoxime dehydratase from Bacillus sp. strain OxB-1: purification, characterization, and molecular cloning of the gene. Biochemistry 39:800-9 (2000) PMID:10651646
- Kobayashi K et al. Regulation of aldoxime dehydratase activity by redox-dependent change in the coordination structure of the aldoxime-heme complex. J Biol Chem 280:5486-90 (2005) PMID:15596434
